WWOX At The Crossroads Of Cancer, Metabolic Syndrome Related Traits And CNS Pathologies.
WWOX At The Crossroads Of Cancer, Metabolic Syndrome Related Traits And CNS Pathologies. C. Marcelo Aldaz, et al. Biochim Biophys Acta. ;1846(1):188-200. PMC4151823, Figure 9

We hypothesize that WWOX is a key component contributing to the regulation and homeostasis of the TGFβ pathway likely in two critical ways: Firstly by binding and preventing the nuclear translocation of receptor-regulated SMADS (R-SMADs) that all contain PPxY motifs (PY box) such as SMAD3 (regardless of their phosphorylation status) and of key co-activators such as RUNX2, thus preventing the transcriptional activation of pro-metastatic genes. Secondly by competing with WW domain containing NEDD4 family ubiquitin ligases such as NEDD4L in charge of degradation of R-SMADs but more importantly also of inhibitory SMAD7 that contains a PY box as well (). In yet unreported studies we indeed observed a direct interaction between WWOX and SMAD7. In other words when WWOX is available inhibitory SMAD7 would be protected from degradation, thus serving as a potential reservoir of this important inhibitory protein ().

Possible Homo sapiens genes, matched automatically to the figure's text: SMAD7, NEDD4L, SMAD3, SMURF2, SMURF1, WWOX, SMAD4, RUNX2
